Possible Homo sapiens genes, matched automatically to the figure's text: CBL, GRB2, IRS4, IRS1, IRS2, PTEN, PDK1, MTOR, ELF4, BAD, ELK1

Caption: Graphic illustration of the perturbation of the insulin signal transduction pathways by cellular stressors. The binding of insulin to its receptor triggers the activation of downstream signaling cascades important for the metabolic and mitogenic actions of insulin. The phosphorylation of insulin receptor substrates on select tyrosine residues leads to the activation of PI-3 kinase with subsequent increase in the activity of serine/threonine kinase Akt. Insulin also activates the Ras/MAPK signaling pathway and gene transcription. Under stressful conditions, the inflammatory pathways are activated, leading to the phosphorylation of IRS-1 at serine 307 by the kinases IKKβ and JNK1 and subsequent attenuation in insulin signal transduction. Activation of the lipid phosphatase PTEN decreases PI-3 kinase activity and, therefore, reduces Akt signaling and activation of downstream target proteins involved in multiple aspects of cell physiology.
Paper: Sensing the Insulin Signaling Pathway with an Antibody Array. Hua-Jun He, et al. Proteomics Clin Appl. ;3(12):1440-1450. PMC3517193, F1
Pathway figure: Graphic illustration of the perturbation of the insulin signal transduction pathways by cellular stressors
